Automatic matches of the figure's words to Homo sapiens gene names (unchecked): BAS, SRC, MYC, FOS, IFNG, IL1B

Caption: The M1 macrophage phenotype is pro-inflammatory and M2 phenotype is immunosuppressive. Although bile acids are not able to induce complete macrophage polarization to either the M1 or M2 phenotype, they have been shown to activate TGR5 and produce a ‘mixed phenotype’ that exhibits dominant immunosuppressive behavior as evidenced by an increased IL-10:IL-12 ratio. In response to bile acids, TGR5 can activate both the adenyl cyclase–cAMP and EGFR–SRC pathways. In the pro-inflammatory (dotted arrows) M1-like pathways, TGR5-dependent transactivation of EGFR can induce pro-inflammatory signalling via activation of SRC, which in turn activates ERK1/2 and PKC. This transactivation has been shown to occur when EGFR and a relevant GPCR such as TGR5 co-exist side by side in a lipid raft (signified by cholesterol and sphingolipid). Upon TGR5 activation, metalloproteinase-dependent cleavage of the EGFR ligand HB-EGF occurs. TGR5–dependent activation of PKC results in the activation of NF-κB, which causes increased expression of the pro-inflammatory cytokines IL-1β, IL-6 and TNFα, along with further autocrine activation of ERK1/2 and continued cycles of pro-inflammatory signaling. SRC-dependent activation of ERK1/2 in the M1-like phenotype results in increased expression of c-MYC which increases cell apoptosis. Pro-inflammatory M1-like signalling also regulates innate immunity by increasing activation of pro-inflammatory responsive Th17 cells (increased IL-1β, IL-6) and Th1 cells (increased IL-12, IFNγ) with concurrent suppression of immunosuppressive Treg cells (decreased IL-10) via the pro-inflammatory cytokines it produces. The pro-inflammatory M1-like phenotype is not dominant during bile acid-dependent activation of TGR5; concomitantly, SRC activation also activates STAT3, which promotes anti-inflammatory effects (solid arrows) including decreased activation of Th17 and Th1-cells, decreased production of TNFα, IFNβ, IL-6, IL-12, and increased production of IL-10 and TGFβ, which corresponds with an increase in the IL-10:IL-12 ratio,. Bile acid–activated TGR5 also activates the cAMP pathway independently from EGFR transactivation; cAMP activates PKA which leads to the upregulation of cAMP response element binding protein (CREB) expression and activity. cFos, an important target gene of CREB, binds to the p65 subunit of activated NF-κB to inhibit its translocation to the nucleus, representing an anti-inflammatory effect of TGR5. Another important target gene of CREB is IL-10 which exerts immunosuppressive and therefore anti-inflammatory effects,,. Bold solid arrows represent M2-like immunosuppressive signaling pathways and dotted arrow represent M1-like signaling pathways.cAMP, cyclic adenosine monophosphate; PKA, protein kinase A; CREB, cAMP response element binding protein; ERK, extracellular receptor kinase; STAT3, signal transducer and activator of transcription-3; Gαs, G-protein alpha-s; ROS, reactive oxygen species; PKC, protein kinase C; EGFR, epidermal growth factor receptor; HB-EGF, heparin-binding epidermal growth factor; MMP, matrix metalloproteinase; SRC, sarc kinase; IL-6,10,12, interleukin-6,10,12; TNFα, tumor necrosis factor-α; TGFβ, transforming growth factor-β; cFos, cFos gene/protein
Paper: Bile acid–microbiota cross-talk in gastrointestinal inflammation and carcinogenesis. Wei Jia, et al. Nat Rev Gastroenterol Hepatol. ;15(2):111-128. PMC5899973, F4
Pathway figure: Bile acid–microbiota cross-talk in gastrointestinal inflammation and carcinogenesis
